salvianolic acid B
Type: natural product

Targets:
- CD226 molecule [Cd226] (inhibitor, inhibition; mouse; PMID 39443080)
- lysine demethylase 1A [KDM1A] (inhibitor, inhibition; pIC50 7.0; human; PMID 31514831)
- Piezo1 [PIEZO1] (inhibitor, inhibition; pIC50 5.9; human; PMID 35194776)
- platelet derived growth factor receptor beta [PDGFRB] (inhibitor, binding; pKd 5.2; human; PMID 37451016)